Reaction: NAD+ + 2-Hydroxybutyrate <-> NADH + H+ + 2-Oxobutyrate (SABIO-RK)

Enterococcus faecalis: Acting on the CH-OH group of donors (EC 1.1). Source: Two forms of NAD-dependent D-mandelate dehydrogenase in Enterococcus faecalis IAM 10071 (PMID 11823242).
  H+ + NADH + 2-Oxobutyrate => 2-Hydroxybutyrate + NAD+; pH 7.5, 30 °C; concentration(NADH) 0.0001 M, Vmax/Km(2-Oxobutyrate) 0.001833 katal M^-1 g^-1, Km(2-Oxobutyrate) 0.027 M, Vmax 5e-05 katal g^-1
  H+ + 2-Oxobutyrate + NADH => 2-Hydroxybutyrate + NAD+; pH 7.5, 30 °C; Vmax/Km(2-Oxobutyrate) 0.1667 katal M^-1 g^-1, concentration(NADH) 0.0001 M, Km(2-Oxobutyrate) 0.004 M, Vmax 0.0006667 katal g^-1
Enterococcus faecalis: (R)-2-hydroxyacid dehydrogenase (EC 1.1.1.272). Source: A new family of D-2-hydroxyacid dehydrogenases that comprises D-mandelate dehydrogenases and 2-ketopantoate reductases (PMID 18391442).
  2-Oxobutyrate + NADH + H+ => 2-Hydroxybutyrate + NAD+; rate law Michaelis-Menten; recombinant; pH 7.5, 30 °C; Vmax 0.00135 mol s^-1 g^-1, Vmax/Km(2-Oxobutyrate) 0.1417 katal M^-1 g^-1, Km(2-Oxobutyrate) 0.0095 M
Escherichia coli: With NAD(+) or NADP(+) as acceptor (EC 1.1.1), metB (P00935). Source: Escherichia coli cystathionine gamma-synthase does not obey ping-pong kinetics. Novel continuous assays for the elimination and substitution reactions (PMID 14503880).
  NADH + H+ + 2-Oxobutyrate => NAD+ + 2-Hydroxybutyrate; kcat/Km(2-Oxobutyrate) 1.6e+04 M^-1 s^-1
Geobacillus stearothermophilus: L-lactate dehydrogenase (EC 1.1.1.27), ldh (P00344). Source: Improved specificity toward substrates with positively charged side chains by site-directed mutagenesis of the L-lactate dehydrogenase of Bacillus stearothermophilus (PMID 7703235).
  NADH + H+ + 2-Oxobutyrate => NAD+ + 2-Hydroxybutyrate; concentration(2-Oxobutyrate) 0.00064 to 0.016 M, kcat 53 ± 1.8 s^-1, concentration(NADH) 0.0002 M, kcat/Km(2-Oxobutyrate) 1.7e+04 M^-1 s^-1, Km(2-Oxobutyrate) 0.0032 ± 0.0002 M
  NADH + H+ + 2-Oxobutyrate => NAD+ + 2-Hydroxybutyrate; kcat 42 ± 0.9 s^-1, kcat/Km(2-Oxobutyrate) 8200 M^-1 s^-1, concentration(2-Oxobutyrate) 0.00064 to 0.016 M, concentration(NADH) 0.0002 M, Km(2-Oxobutyrate) 0.0051 ± 0.0003 M
Geobacillus stearothermophilus: L-lactate dehydrogenase (EC 1.1.1.27), ldh (P00344). Source: Threonine 246 at the active site of the L-lactate dehydrogenase of Bacillus stearothermophilus is important for catalysis but not for substrate binding (PMID 8251493).
  NADH + H+ + 2-Oxobutyrate => NAD+ + 2-Hydroxybutyrate; recombinant; pH 6, 25 °C; Km(2-Oxobutyrate) 0.0004 M, kcat 124 s^-1, kcat/Km(2-Oxobutyrate) 3.1e+05 M^-1 s^-1, concentration(NADH) 0.0002 M
  H+ + NADH + 2-Oxobutyrate => 2-Hydroxybutyrate + NAD+; Km(2-Oxobutyrate) 0.0011 M, kcat/Km(2-Oxobutyrate) 3.6e+04 M^-1 s^-1, kcat 40 s^-1, concentration(NADH) 0.0002 M
  2-Oxobutyrate + H+ + NADH => NAD+ + 2-Hydroxybutyrate; kcat/Km(2-Oxobutyrate) 3900 M^-1 s^-1, Km(2-Oxobutyrate) 0.00044 M, kcat 1.7 s^-1, concentration(NADH) 0.0002 M
  H+ + 2-Oxobutyrate + NADH => 2-Hydroxybutyrate + NAD+; kcat/Km(2-Oxobutyrate) 1400 M^-1 s^-1, concentration(NADH) 0.0002 M, kcat 6.9 s^-1, Km(2-Oxobutyrate) 0.0048 M
  2-Oxobutyrate + NADH + H+ => 2-Hydroxybutyrate + NAD+; Km(2-Oxobutyrate) 0.047 M, concentration(NADH) 0.0002 M, kcat 1 s^-1, kcat/Km(2-Oxobutyrate) 21 M^-1 s^-1
Homo sapiens: L-lactate dehydrogenase (EC 1.1.1.27).
  2-Oxobutyrate + NADH + H+ => NAD+ + 2-Hydroxybutyrate; rate law Michaelis-Menten; pH 7.5, 25 °C; kcat/Km(2-Oxobutyrate) 2.5e+05 M^-1 s^-1, Km(2-Oxobutyrate) 0.006 M, concentration(NADH) 0.001 M, concentration(unknown compound) 4e-09 to 1e-08 M, concentration(2-Oxobutyrate) 0.01 M, kcat 1533 s^-1
Homo sapiens: L-lactate dehydrogenase (EC 1.1.1.27), LDHB (P07195). Source: Substrate and cofactor specificity and selective inhibition of lactate dehydrogenase from the malarial parasite P. falciparum (PMID 9497046).
  NADH + H+ + 2-Oxobutyrate => NAD+ + 2-Hydroxybutyrate; rate law Michaelis-Menten; pH 7.5, 25 °C; kcat/Km(2-Oxobutyrate) 1.65e+05 M^-1 s^-1, kcat 166.7 s^-1, concentration(NADH) 0.001 M, Km(2-Oxobutyrate) 0.001 M, concentration(2-Oxobutyrate) 0.01 M, concentration(unknown compound) 4e-09 to 1e-08 M
Lactobacillus delbrueckii subsp. bulgaricus: With NAD(+) or NADP(+) as acceptor (EC 1.1.1), hdhA (Q48534). Source: NAD(+)-dependent D-2-hydroxyisocaproate dehydrogenase of Lactobacillus delbrueckii subsp. bulgaricus. Gene cloning and enzyme characterization (PMID 7925358).
  NADH + H+ + 2-Oxobutyrate => NAD+ + 2-Hydroxybutyrate; recombinant; pH 7.5, 25 °C; Km(2-Oxobutyrate) 0.0017 M, concentration(NADH) 0.0002 M, kcat/Km(2-Oxobutyrate) 2.8e+04 M^-1 s^-1, kcat 47 s^-1
Lactobacillus delbrueckii subsp. bulgaricus: D-lactate dehydrogenase (EC 1.1.1.28), ldhA (P26297). Source: Primary structure, physicochemical properties, and chemical modification of NAD(+)-dependent D-lactate dehydrogenase. Evidence for the presence of Arg-235, His-303, Tyr-101, and Trp-19 at or near the active site (PMID 1569100).
  NADH + 2-Oxobutyrate + H+ => NAD+ + 2-Hydroxybutyrate; pH 7.5, 25 °C; kcat 100 s^-1, kcat/Km(2-Oxobutyrate) 8000 M^-1 s^-1, Km(2-Oxobutyrate) 0.0125 M, concentration(NADH) 0.0002 M
Lactobacillus helveticus: D-lactate dehydrogenase (EC 1.1.1.28), P30901. Source: Cloning and overexpression of Lactobacillus helveticus D-lactate dehydrogenase gene in Escherichia coli (PMID 1396685).
  NADH + H+ + 2-Oxobutyrate => 2-Hydroxybutyrate + NAD+; pH 7.5, 25 °C; kcat/Km(2-Oxobutyrate) 4200 M^-1 s^-1, Km(2-Oxobutyrate) 0.03 M, kcat 126 s^-1, concentration(NADH) 0.00014 M
Lactobacillus pentosus: D-lactate dehydrogenase (EC 1.1.1.28), P26298. Source: D-lactate dehydrogenase is a member of the D-isomer-specific 2-hydroxyacid dehydrogenase family. Cloning, sequencing, and expression in Escherichia coli of the D-lactate dehydrogenase gene of Lactobacillus plantarum (PMID 1840590).
  NADH + H+ + 2-Oxobutyrate => NAD+ + 2-Hydroxybutyrate; recombinant; pH 7, 30 °C; Vmax 0.003627 mol s^-1 g^-1, Km(2-Oxobutyrate) 0.028 M, concentration(NADH) 0.00012 M
Lactobacillus plantarum: D-lactate dehydrogenase (EC 1.1.1.28).
  2-Oxobutyrate + H+ + NADH => NAD+ + 2-Hydroxybutyrate; rate law Michaelis-Menten; recombinant; pH 6, 30 °C; kcat/Km(2-Oxobutyrate) 2.8e+04 M^-1 s^-1, Km(2-Oxobutyrate) 0.025 M, kcat 700 s^-1, concentration(NADH) 0.0001 M
Pediococcus damnosus: L-lactate dehydrogenase (EC 1.1.1.27). Source: Production of racemic lactic acid in Pediococcus cerevisiae cultures by two lactate dehydrogenases (PMID 234418).
  NADH + 2-Oxobutyrate + H+ => 2-Hydroxybutyrate + NAD+; pH 7.4, 30 °C; concentration(2-Oxobutyrate) 0.01 M, concentration(NADH) 0.0001 M, Km(2-Oxobutyrate) 0.086 M
  H+ + 2-Oxobutyrate + NADH => NAD+ + 2-Hydroxybutyrate; pH 5.4, 30 °C; Km(2-Oxobutyrate) 0.032 M
Pediococcus damnosus: D-lactate dehydrogenase (EC 1.1.1.28). Source: Production of racemic lactic acid in Pediococcus cerevisiae cultures by two lactate dehydrogenases (PMID 234418).
  2-Oxobutyrate + NADH + H+ => 2-Hydroxybutyrate + NAD+; pH 7.4, 30 °C; Km(2-Oxobutyrate) 0.03 M
  H+ + NADH + 2-Oxobutyrate => NAD+ + 2-Hydroxybutyrate; pH 5.4, 30 °C; Km(2-Oxobutyrate) 0.022 M
Plasmodium falciparum: L-lactate dehydrogenase (EC 1.1.1.27).
  H+ + NADH + 2-Oxobutyrate => 2-Hydroxybutyrate + NAD+; rate law Michaelis-Menten; recombinant; pH 7.5, 25 °C; kcat/Km(2-Oxobutyrate) 3.833e+05 M^-1 s^-1, concentration(2-Oxobutyrate) 0.01 M, Km(2-Oxobutyrate) 0.00047 M, kcat 183.3 s^-1, concentration(NADH) 0.001 M, concentration(unknown compound) 4e-09 to 1e-08 M
Toxoplasma gondii: L-lactate dehydrogenase (EC 1.1.1.27). Source: The kinetic properties and sensitivities to inhibitors of lactate dehydrogenases (LDH1 and LDH2) from Toxoplasma gondii: comparisons with pLDH from Plasmodium falciparum (PMID 11704270).
  NADH + 2-Oxobutyrate + H+ => NAD+ + 2-Hydroxybutyrate; tissue tachyzoite; recombinant; pH 7.5, 25 °C; concentration(2-Oxobutyrate) 0.01 M, Km(2-Oxobutyrate) 0.00074 M, kcat/Km(2-Oxobutyrate) 1.217e+05 M^-1 s^-1, concentration(NADH) 0.001 M, kcat 90 s^-1
  NADH + H+ + 2-Oxobutyrate => 2-Hydroxybutyrate + NAD+; tissue bradyzoite; recombinant; pH 7.5, 25 °C; Km(2-Oxobutyrate) 0.0065 M, concentration(2-Oxobutyrate) 0.01 M, concentration(NADH) 0.001 M, kcat/Km(2-Oxobutyrate) 4.167e+04 M^-1 s^-1, kcat 266.7 s^-1